Curated chemical-gene interactions, Comparative Toxicogenomics Database
Organism: Homo sapiens

The compound results in increased expression of mRNA:
- CAMP, CD14, ITGAM (PMID 18180267)
- CDKN1A, PTGS1 (PMID 18242698)
- CYP24A1 (PMID 20371703)
- SLCO1A2 (PMID 22474172)

The compound results in increased phosphorylation of protein:
- CSK, RXRA, VDR (PMID 20371703)

The compound results in increased expression of protein:
- CD14, ITGAM (PMID 15489543)

The compound analog results in increased expression of mRNA:
- CYP24A1 (PMID 18180267)

The compound results in decreased expression of mRNA:
- CYP7A1 (PMID 20371703)

Interactions in context:
- the compound results in increased localization of [VDR protein co-treated with CAV1 protein] (PMID 20371703)
- [the compound binds to and results in increased activity of VDR protein] which results in increased expression of CDH1 mRNA (PMID 15489543)
- 2-(2-amino-3-methoxyphenyl)-4H-1-benzopyran-4-one inhibits the reaction [cotylenin A promotes the reaction [the compound results in increased expression of CDKN1A mRNA]] (PMID 18242698)
- 2-(2-amino-3-methoxyphenyl)-4H-1-benzopyran-4-one inhibits the reaction [the compound results in increased expression of CDKN1A mRNA] (PMID 18242698)
- cotylenin A promotes the reaction [the compound results in increased expression of CDKN1A mRNA] (PMID 18242698)
- CSK protein promotes the reaction [the compound results in decreased expression of CYP7A1 mRNA] (PMID 20371703)
- the compound promotes the reaction [Benzo(a)pyrene results in increased expression of CYP1A1 mRNA] (PMID 22837390)
- [the compound binds to and results in increased activity of VDR protein] which results in increased expression of CYP24A1 mRNA (PMID 15489543, 18180267, 19106115)
- the compound promotes the reaction [HNF4A protein binds to CYP24A1 mRNA] (PMID 20371703)
- the compound promotes the reaction [NCOR1 protein binds to CYP24A1 mRNA] (PMID 20371703)
- the compound promotes the reaction [NCOR2 protein binds to CYP24A1 mRNA] (PMID 20371703)
- the compound promotes the reaction [RXRA protein binds to CYP24A1 mRNA] (PMID 20371703)
- the compound promotes the reaction [VDR protein binds to CYP24A1 mRNA] (PMID 20371703)
- [the compound results in increased activity of [VDR protein co-treated with RXRA protein]] which results in increased expression of CYP24A1 mRNA (PMID 20371703)
- NCOR1 protein inhibits the reaction [[the compound results in increased activity of [VDR protein co-treated with RXRA protein]] which results in increased expression of CYP24A1 mRNA] (PMID 20371703)
- NCOR2 protein inhibits the reaction [[the compound results in increased activity of [VDR protein co-treated with RXRA protein]] which results in increased expression of CYP24A1 mRNA] (PMID 20371703)
- PPARGC1A protein promotes the reaction [[the compound results in increased activity of [VDR protein co-treated with RXRA protein]] which results in increased expression of CYP24A1 mRNA] (PMID 20371703)
- saracatinib inhibits the reaction [the compound results in increased expression of CYP24A1 mRNA] (PMID 20371703)
- U 0126 inhibits the reaction [the compound promotes the reaction [NCOR1 protein binds to CYP24A1 mRNA]] (PMID 20371703)
- U 0126 inhibits the reaction [the compound promotes the reaction [VDR protein binds to CYP24A1 mRNA]] (PMID 20371703)
- [the compound binds to and results in increased activity of VDR protein] which results in increased expression of CYP3A4 mRNA (PMID 15489543)
- 2-(2-amino-3-methoxyphenyl)-4H-1-benzopyran-4-one inhibits the reaction [the compound results in decreased expression of CYP7A1 mRNA] (PMID 20371703)
- [the compound binds to and results in increased activity of VDR protein] which results in decreased expression of CYP7A1 mRNA (PMID 19106115)
- the compound inhibits the reaction [HNF4A protein binds to CYP7A1 mRNA] (PMID 20371703)
- the compound inhibits the reaction [HNF4A protein binds to CYP7A1 promoter] (PMID 19106115)
- the compound inhibits the reaction [NCOA2 protein binds to CYP7A1 mRNA] (PMID 20371703)
- the compound inhibits the reaction [NCOA2 protein binds to CYP7A1 promoter] (PMID 19106115)
- the compound inhibits the reaction [PPARGC1A protein binds to CYP7A1 mRNA] (PMID 20371703)
- the compound inhibits the reaction [PPARGC1A protein binds to CYP7A1 promoter] (PMID 19106115)
- the compound promotes the reaction [NCOR1 protein binds to CYP7A1 mRNA] (PMID 20371703)
- the compound promotes the reaction [NCOR1 protein binds to CYP7A1 promoter] (PMID 19106115)
- the compound promotes the reaction [NCOR2 protein binds to CYP7A1 mRNA] (PMID 20371703)
- the compound promotes the reaction [NCOR2 protein binds to CYP7A1 promoter] (PMID 19106115)
- the compound promotes the reaction [VDR protein binds to CYP7A1 mRNA] (PMID 20371703)
- [the compound results in increased activity of [VDR protein co-treated with RXRA protein]] inhibits the reaction [PPARGC1A protein results in increased expression of CYP7A1 mRNA] (PMID 20371703)
- [the compound results in increased activity of [VDR protein co-treated with RXRA protein]] which results in decreased expression of CYP7A1 mRNA (PMID 20371703)
- NCOR1 protein promotes the reaction [[the compound results in increased activity of [VDR protein co-treated with RXRA protein]] inhibits the reaction [PPARGC1A protein results in increased expression of CYP7A1 mRNA]] (PMID 20371703)
- NCOR2 protein promotes the reaction [[the compound results in increased activity of [VDR protein co-treated with RXRA protein]] inhibits the reaction [PPARGC1A protein results in increased expression of CYP7A1 mRNA]] (PMID 20371703)
- Okadaic Acid promotes the reaction [the compound results in decreased expression of CYP7A1 mRNA] (PMID 20371703)
- saracatinib inhibits the reaction [the compound results in decreased expression of CYP7A1 mRNA] (PMID 20371703)
- U 0126 inhibits the reaction [the compound results in decreased expression of CYP7A1 mRNA] (PMID 20371703)
- the compound promotes the reaction [MAPK1 protein results in increased phosphorylation of HNF4A protein] (PMID 20371703)
- the compound promotes the reaction [MAPK3 protein results in increased phosphorylation of HNF4A protein] (PMID 20371703)
- the compound promotes the reaction [VDR protein binds to HNF4A protein] (PMID 20371703)
- MAPK1 protein promotes the reaction [the compound promotes the reaction [VDR protein binds to HNF4A protein]] (PMID 20371703)
- MAPK3 protein promotes the reaction [the compound promotes the reaction [VDR protein binds to HNF4A protein]] (PMID 20371703)
- NCOA1 protein promotes the reaction [the compound promotes the reaction [VDR protein binds to HNF4A protein]] (PMID 20371703)
- NCOR1 protein inhibits the reaction [the compound promotes the reaction [VDR protein binds to HNF4A protein]] (PMID 20371703)
- NCOR2 protein inhibits the reaction [the compound promotes the reaction [VDR protein binds to HNF4A protein]] (PMID 20371703)
- PPARGC1A protein promotes the reaction [the compound promotes the reaction [VDR protein binds to HNF4A protein]] (PMID 20371703)
- U 0126 inhibits the reaction [the compound promotes the reaction [MAPK1 protein results in increased phosphorylation of HNF4A protein]] (PMID 20371703)
- U 0126 inhibits the reaction [the compound promotes the reaction [MAPK3 protein results in increased phosphorylation of HNF4A protein]] (PMID 20371703)
- U 0126 inhibits the reaction [MAPK1 protein promotes the reaction [the compound promotes the reaction [VDR protein binds to HNF4A protein]]] (PMID 20371703)
- U 0126 inhibits the reaction [MAPK3 protein promotes the reaction [the compound promotes the reaction [VDR protein binds to HNF4A protein]]] (PMID 20371703)
- [cotylenin A co-treated with the compound] results in increased expression of ITGAM mRNA (PMID 18242698)
- 2-(2-amino-3-methoxyphenyl)-4H-1-benzopyran-4-one inhibits the reaction [cotylenin A promotes the reaction [the compound results in increased phosphorylation of and results in increased activity of MAPK1 protein]] (PMID 18242698)
- cotylenin A promotes the reaction [the compound results in increased phosphorylation of and results in increased activity of MAPK1 protein] (PMID 18242698)
- the compound promotes the reaction [MAPK1 protein results in increased phosphorylation of RXRA protein] (PMID 20371703)
- the compound promotes the reaction [MAPK1 protein results in increased phosphorylation of VDR protein] (PMID 20371703)
- the compound results in increased phosphorylation of and results in increased activity of MAPK1 protein (PMID 18242698)
- U 0126 inhibits the reaction [the compound promotes the reaction [MAPK1 protein results in increased phosphorylation of RXRA protein]] (PMID 20371703)
- U 0126 inhibits the reaction [the compound promotes the reaction [MAPK1 protein results in increased phosphorylation of VDR protein]] (PMID 20371703)
- 2-(2-amino-3-methoxyphenyl)-4H-1-benzopyran-4-one inhibits the reaction [cotylenin A promotes the reaction [the compound results in increased phosphorylation of and results in increased activity of MAPK3 protein]] (PMID 18242698)
- cotylenin A promotes the reaction [the compound results in increased phosphorylation of and results in increased activity of MAPK3 protein] (PMID 18242698)
- the compound promotes the reaction [MAPK3 protein results in increased phosphorylation of RXRA protein] (PMID 20371703)
- the compound promotes the reaction [MAPK3 protein results in increased phosphorylation of VDR protein] (PMID 20371703)
- the compound results in increased phosphorylation of and results in increased activity of MAPK3 protein (PMID 18242698)
- U 0126 inhibits the reaction [the compound promotes the reaction [MAPK3 protein results in increased phosphorylation of RXRA protein]] (PMID 20371703)
- U 0126 inhibits the reaction [the compound promotes the reaction [MAPK3 protein results in increased phosphorylation of VDR protein]] (PMID 20371703)
- the compound promotes the reaction [VDR protein binds to NCOA1 protein] (PMID 20371703)
- the compound binds to and results in increased activity of NR1H4 protein (PMID 15489543, 18180267)
- the compound promotes the reaction [VDR protein binds to PPARGC1A protein] (PMID 20371703)
- cotylenin A promotes the reaction [the compound results in increased expression of PTGS1 mRNA] (PMID 18242698)
- the compound results in increased activity of [VDR protein co-treated with RXRA protein] (PMID 20371703)
- [the compound binds to and results in increased activity of VDR protein] which results in increased expression of TRPV6 mRNA (PMID 15489543, 18180267)
- the compound analog binds to and results in increased activity of VDR protein (PMID 15489543)
- the compound binds to and results in increased activity of and results in increased localization of VDR protein (PMID 20371703)
- the compound binds to and results in increased activity of VDR protein (PMID 15489543, 18180267, 19106115)
- the compound binds to and results in increased activity of VDR protein mutant form (PMID 15489543)
- saracatinib inhibits the reaction [the compound results in increased phosphorylation of VDR protein] (PMID 20371703)

Compound: lithocholic acid acetate (MeSH C502354)
